Possible Homo sapiens genes, matched automatically to the figure's text: LRP6, LRP5, APC, RHOA, CTNNB1

Caption: General overview of the Wnt signaling pathway. The Wnt signaling pathway can be divided into the canonical Wnt signaling and non-canonical Wnt pathways. During activation, canonical Wnt ligands interact with the Fz-LRP5/6 complex receptor, inducing the activation of Dvl and the recruitment of Axin by LRP5/6. This situation leads to the disassembly of the β-catenin destruction complex, which prevents GSK3β-mediated β-catenin phosphorylation. Thus, β-catenin can translocate to the nucleus where it binds to the TCF/Lef, initiating the transcription of Wnt-related genes. When inactivated, the β-catenin destruction complex remains stabilized, allowing the phosphorylation of β-catenin, inducing its degradation by the proteasome. However, the non-canonical Wnt/PCP pathway requires non-canonical Wnt ligands, which will interact with the Fz receptor and will activate Dvl. However, at this point, Dvl induces the activation of RhoA and Rac, which ultimately will lead to cytoskeletal rearrangement. Similarly, a secondary non-canonical Wnt pathway, known as Wnt/Ca2+, can be triggered by non-canonical Wnt ligands. In this case, Fz will induce the release of calcium from intracellular stores, leading to the activation of calcineurin, CamKII, and PKC. Fz, frizzled receptor; LRP, low-density lipoprotein receptor-related protein; Dvl, disheveled; APC, adenomatous polyposis coli; GSK3β, glycogen synthase kinase 3 β; TCF/Lef, T-cell factor/lymphoid enhancer factor; PCP, planar cell polarity; RhoA, Ras homolog gene family member A; ROCK, rho-associated protein kinase; Rac1, Ras-related C3 botulinum toxin substrate 1; JNK, c-Jun N-terminal kinase; PKC, protein kinase C; CamKII, calcium/calmodulin kinase II.
Paper: Wnt/TLR Dialog in Neuroinflammation, Relevance in Alzheimer’s Disease. Juan M. Zolezzi, et al. Front Immunol. 2017;8:187. PMC5323396, F2
Pathway figure: General overview of the Wnt signaling pathway
